Type: natural product

Targets:
- TRPA1 [TRPA1] (activator, activation; pEC50 4.7; human; non-covalent; PMID 18334983)
- TRPV3 [Trpv3] (activator, full agonist, non-selective; pEC50 3.3; mouse; PMID 16617338)

Ligand: thymol